Reaction: PMF (MNXM01) [side 1] + Leucyl-Valine (MNXM744773) [side 1] = PMF (MNXM01) [side 2] + Leucyl-Valine (MNXM744773) [side 2]
Mass and charge balanced. Transport between compartments.

The same reaction in each source database:
- BiGG: H+ [cytosol] + Leucyl-Valine [cytosol] = H+ [extracellular] + Leucyl-Valine [extracellular]
- VMH: h [extracellular] + Leucyl-Valine [extracellular] => h [cytosol] + Leucyl-Valine [cytosol]

Names: Transport of LeuVal, Extracellular

Source identifiers: BiGG LEUVALt, VMH LEUVALt
MetaNetX MNXR159183
